Pathway figure: Proposed model for how PARL regulates PINK1 localization under normal conditions and during stress
Paper: The Emerging Role of Proteolysis in Mitochondrial Quality Control and the Etiology of Parkinson's Disease. Riya Shanbhag, et al. Parkinsons Dis. 2012;2012:382175. PMC3359724, F4
Text mining of the figure suggests these Mus musculus genes: Pink1, Tim, Parl

Caption: Proposed model for how PARL regulates PINK1 localization under normal conditions and during stress. (a) In a healthy mitochondrion, newly synthesized PINK1 is imported by the TOM/TIM complex. Once it is tethered to the inner mitochondrial membrane (IMM), PINK1 is effectively cleaved by the mitochondrial rhomboid protease PARL, which associates with the TOM/TIM protein-importing machinery. This PARL-dependent cleavage releases PINK1 into the intramembrane space (IMS). The cleaved PINK1 is then retrotranslocated to the cytoplasm, where it undergoes rapid proteasomal degradation. Normal mitochondrial ATP levels facilitate the phosphorylation of the PARL N-terminus. These phosphorylations inhibit the self-regulated proteolysis (β-cleavage) that releases the PARL N-terminal domain. (b) During stress, such as accumulation of ROS and the depolarization of mitochondrial membrane potential, mitochondrial ATP levels drop significantly as a result of an inhibition of the electron transport chain. Reduced ATP levels result in the dephosphorylation of the PARL N-terminus, which leads to β-cleavage. β-cleavage generates a short nuclear-targeted peptide, pβ, which activates the expression of several genes involved in cell metabolism and mitochondrial biogenesis. Another product of β-cleavage, the N-terminal cleaved PARL, then undergoes another cleavage at the loop connecting its first and second transmembrane domains. This cleavage, known as γ-cleavage, separates the first transmembrane domain from the rest of the protein and leaves a catalytically dead PARL. Disruption of membrane potential also inhibits the import of PINK1; instead of being imported to the IMM, PINK1 stalls at the import machinery. Because of its association with the TOM/TIM complex, the catalytically dead PARL stabilizes PINK1 on the OMM to recruit Parkin. Parkin triggers the recruitment of autophagosomes, which eliminates the damaged mitochondria through a process called mitophagy. Through other mechanisms, PINK1 may be anchored on the OMM but with a lower efficiency. (c) When β-cleavage is inhibited, PARL retains its uncleaved form even when the mitochondrial ATP levels are low. Therefore, during stress, PARL with impaired β-cleavage can no longer facilitate the OMM-anchoring of PINK1. Although PINK1 may be anchored to the OMM by other mechanisms, due to their low anchoring efficiency, there will be less OMM anchored PINK1. As a result, Parkin recruitment to damaged mitochondria as well as subsequent mitophagy will be impaired. As a mitochondrial quality control system, failure of proper mitophagy would lead to an accumulation of damaged mitochondria and eventually trigger the cell death pathway, which is one of the contributors to neurodegeneration in PD.
